Organism: starfish
Source: PhosphoSitePlus kinase-substrate dataset
Notation: residue and position, then seven residues on each side, with modifiable residues in lower case

Substrates (1):
- Pkmyt1: S75 ESRPRAVsFRQSEPS (in vivo and in vitro, human kinase)

Kinase: AKT1
